MNXR166875: reaction in the MetaNetX namespace

Reaction: an N-acyl-(4R)-4-hydroxysphinganine (MNXM1107874) + a 1,2-diacyl-sn-glycero-3-phospho-(1D-myo-inositol) (MNXM1364165) = a 1,2-diacyl-sn-glycerol (MNXM1108364) + an N-acyl-(4R)-4-hydroxysphinganine-1-phosphoinositol (MNXM741720)
Not balanced or not checked.
Compounds:
- an N-acyl-(4R)-4-hydroxysphinganine (MNXM1107874; chebi:31998), C19H38NO4*, charge 0, SMILES [*]C(=O)N[C@@H](CO)[C@H](O)[C@H](O)CCCCCCCCCCCCCC
- a 1,2-diacyl-sn-glycero-3-phospho-(1D-myo-inositol) (MNXM1364165; chebi:57880), C11H16O13P*2, charge -1, SMILES [*]C(=O)OC[C@H](COP(=O)([O-])O[C@@H]1[C@H](O)[C@H](O)[C@@H](O)[C@H](O)[C@H]1O)OC([*])=O
- a 1,2-diacyl-sn-glycerol (MNXM1108364; chebi:17815), C5H6O5*2, charge 0, SMILES [*]C(=O)OC[C@H](CO)OC([*])=O
- an N-acyl-(4R)-4-hydroxysphinganine-1-phosphoinositol (MNXM741720; chebi:64940), C25H48NO12P*, charge -1, SMILES [*]C(=O)N[C@@H](COP(=O)([O-])O[C@@H]1[C@H](O)[C@H](O)[C@@H](O)[C@H](O)[C@H]1O)[C@H](O)[C@H](O)CCCCCCCCCCCCCC

The same reaction in each source database:
- Rhea 33471: an N-acyl-(4R)-4-hydroxysphinganine + a 1,2-diacyl-sn-glycero-3-phospho-(1D-myo-inositol) = an N-acyl-(4R)-4-hydroxysphinganine-1-phosphoinositol + a 1,2-diacyl-sn-glycerol
